MNXR197116: RXN-8281.c

Reaction: myo-inositol + D-galactosylononitol = alpha-D-galactosyl-(1->3)-1D-myo-inositol + 1D-4-O-methyl-myo-inositol
Mass and charge balanced.
Compounds:
- myo-inositol (MNXM1105941; chebi:17268), C6H12O6, charge 0, SMILES O[C@H]1[C@H](O)[C@@H](O)[C@H](O)[C@@H](O)[C@H]1O
- D-galactosylononitol (MNXM7240; metacycM:CPD-8058), C13H24O11, charge 0, SMILES CO[C@H]1[C@H](O)[C@@H](O)[C@@H](O)[C@@H](O)[C@@H]1O[C@H]1O[C@H](CO)[C@H](O)[C@H](O)[C@H]1O
- alpha-D-galactosyl-(1->3)-1D-myo-inositol (MNXM1371206; chebi:17505), C12H22O11, charge 0, SMILES OC[C@H]1O[C@H](O[C@@H]2[C@@H](O)[C@H](O)[C@@H](O)[C@H](O)[C@@H]2O)[C@H](O)[C@@H](O)[C@H]1O
- 1D-4-O-methyl-myo-inositol (MNXM733521; chebi:18266), C7H14O6, charge 0, SMILES CO[C@H]1[C@H](O)[C@@H](O)[C@H](O)[C@H](O)[C@@H]1O
EC numbers: 2.4.1.-

The same reaction in each source database:
- ModelSEED rxn24747 (RXN-8281.c): Galactinol + 4-O-Methyl-myo-inositol = L-Inositol + D-galactosylononitol
